Complex: IPO13-RBM8A-MAGOH complex
Species: Homo sapiens
Database: CORUM
Functions: nucleus; RNA transport; RNA transmembrane transporter activity; nuclear transport
Purification: affinity chromatography technology
Reference: PMID 11447110

Subunits (3):
- MAGOH (mago homolog, exon junction complex subunit): Protein mago nashi homolog
- RBM8A (RNA binding motif protein 8A): RNA-binding protein 8A
- IPO13 (importin 13): Importin-13
